A lipid-related gene of Saccharomyces cerevisiae S288c (LIPID MAPS Proteome Database).

EC Number: 3.1.3.36
Catalytic Activity: 1-phosphatidyl-1D-myo-inositol 4,5- bisphosphate + H(2)O = 1-phosphatidyl-1D-myo-inositol 4-phosphate + phosphate.
Function: Regulates the phosphatidylinositol (4,5)-diphosphate levels on the cytoplasmic surface of the endoplasmic reticulum and thereby regulates secretion. Does not utilize phosphatidylinositol 3,5-bisphosphate (PtdIns(3,5)P2), nor phosphatidylinositol 3- phosphate (PtdIns(3)P) and phosphatidylinositol 4-phosphate (PtdIns(4)P). {ECO:0000269 PubMed:10660045, ECO:0000269 PubMed:11116155}.
Similarity: Belongs to the inositol 1,4,5-trisphosphate 5- phosphatase family. {ECO:0000305}.
Subcellular Location: Endoplasmic reticulum membrane {ECO:0000269 PubMed:11116155}; Peripheral membrane protein {ECO:0000269 PubMed:11116155}; Cytoplasmic side {ECO:0000269 PubMed:11116155}.
KEGG pathways: Inositol phosphate metabolism; Metabolic pathways
BioCyc pathways: D-myo-inositol (1,3,4)-trisphosphate biosynthesis; phosphatidylinositol phosphate biosynthesis
GO function: phosphatidylinositol-4,5-bisphosphate 5-phosphatase activity (IDA)
GO process: phosphatidylinositol dephosphorylation (IDA); protein transport (IEA)
GO component: endoplasmic reticulum (IDA); membrane (IEA)
Domains: Endonuclease/exonuclease/phosphatase; Inositol polyphosphate-related phosphatase

The entry described above is INP54, phosphoinositide 5-phosphatase INP54 (Saccharomyces cerevisiae S288c).